Curated chemical-gene interactions, Comparative Toxicogenomics Database
Organism: organism not stated

Interactions in context:
- the compound binds to and results in decreased activity of CASR protein (PMID 21306167)

Compound: N-(1-ethyl-1-(4-methylphenyl)propyl)-7,7-dimethyl-5-phenyl-4,5,6,7-tetrahydropyrazolo(1,5-a)pyrimidine-3-carboxamide (MeSH C558527)
